Reaction: glutaryl-CoA + Electron-transferring flavoprotein = but-2-enoyl-CoA + CO2 + Reduced electron-transferring flavoprotein
Not balanced or not checked.

The same reaction in each source database:
- SABIO-RK: Glutaryl-CoA + Electron-transferring flavoprotein = CO2 + Crotonoyl-CoA + Reduced electron-transferring flavoprotein

Names: glutaryl-CoA dehydrogenase (ETF)
EC numbers: 1.3.8.6 (glutaryl-CoA dehydrogenase (ETF))
Source identifiers: SABIO-RK 10466
MetaNetX MNXR195690
